MNXR193852: arsenite methyltransferase

Reaction: S-adenosyl-L-homocysteine + (3-amino-4-hydroxyphenyl)(methyl)arsinous acid + H(+) + 2 glutathione + an oxidized thioredoxin = HAPA (III)-glutathione complex + S-adenosyl-L-methionine + a reduced thioredoxin + H2O
Mass and charge balanced.
Compounds:
- S-adenosyl-L-homocysteine (MNXM1102167; chebi:57856), C14H20N6O5S, charge 0, SMILES NC1=NC=NC2=C1N=CN2[C@@H]1O[C@H](CSCC[C@H]([NH3+])C(=O)[O-])[C@@H](O)[C@H]1O
- (3-amino-4-hydroxyphenyl)(methyl)arsinous acid (MNXM1132877; metacycM:CPD-24371), C7H10AsNO2, charge 0, SMILES C[As](O)C1=CC(N)=C(O)C=C1
- H(+) (MNXM1; mnx:PROTON), H, charge 1, SMILES [H+]
- glutathione (MNXM490899; chebi:57925), C10H16N3O6S, charge -1, SMILES [NH3+][C@@H](CCC(=O)N[C@@H](CS)C(=O)NCC(=O)[O-])C(=O)[O-]
- an oxidized thioredoxin (MNXM729078; metacycM:Ox-Thioredoxin), C10H12N4O4S2*4, charge 0, SMILES [*]NC1CSSCC(C([*])=O)NC(=O)C([*])NC(=O)C([*])NC1=O
- HAPA (III)-glutathione complex (MNXM1132878; metacycM:CPD-24372), C26H36AsN7O13S2, charge -2, SMILES NC1=C(O)C=CC([As](SC[C@H](NC(=O)CC[C@H]([NH3+])C(=O)[O-])C(=O)NCC(=O)[O-])SC[C@H](NC(=O)CC[C@H]([NH3+])C(=O)[O-])C(=O)NCC(=O)[O-])=C1
- S-adenosyl-L-methionine (MNXM1363767; chebi:59789), C15H23N6O5S, charge 1, SMILES C[S+](CC[C@H]([NH3+])C(=O)[O-])C[C@H]1O[C@@H](N2C=NC3=C2N=CN=C3N)[C@H](O)[C@@H]1O
- a reduced thioredoxin (MNXM741335; metacycM:Red-Thioredoxin), C10H14N4O4S2*4, charge 0, SMILES [*]NC(CS)C(=O)NC([*])C(=O)NC([*])C(=O)NC(CS)C([*])=O
- H2O (WATER; mnx:WATER), H2O, charge 0, SMILES [H]O[H]
EC numbers: 2.1.1.137 (arsenite methyltransferase)

The same reaction in each source database:
- MetaCyc RXN-22363: S-adenosyl-L-methionine + HAPA (III)-glutathione complex + H2O + a reduced thioredoxin => S-adenosyl-L-homocysteine + (3-amino-4-hydroxyphenyl)(methyl)arsinous acid + 2 glutathione + an oxidized thioredoxin + H+
